Potential network of signaling pathways contributing to the chicken lipid metabolism
Molecular Regulation of Lipogenesis, Adipogenesis and Fat Deposition in Chicken. Sara Nematbakhsh, et al. Genes (Basel). 2021 Mar;12(3):414. PMC8002044, F4

The potential network of signaling pathways contributing to the chicken lipid metabolism. The above-mentioned pathways (gray boxes) might be the crucial pathways for lipid deposition in chicken breast muscle. Activation of PPARγ in the PPAR signaling pathway leads to upregulation of lipogenic genes, including ADIPOQ, LPL, SCD, or CD36, to promote TG synthesis. Moreover, PPARγ may promote the interaction of PLIN1with CIDEC to accelerate LD formation. Meanwhile, upregulation of cholesterol synthesis genes, such as DHCR24 and NSDHL, in the steroid biosynthesis pathway may upgrade the steroid ester synthesis. Ses, Sterol esters; TGs, Triglycerides; LD, lipid droplet; PLIN, Perilipins; PPARγ, peroxisome proliferator-activated receptor γ; ADIPOQ, adiponectin; LPL, lipoprotein lipase; SCD, stearoyl-CoA desaturase; CD36, cluster of differentiation 36; DHCR24, 24-dehydrocholesterol reductase; NSDHL, NAD (P) dependent steroid dehydrogenase-like; LSS, Lanosterol synthase; MSMO1, Methylsterol monooxygenase 1; CH25H, Cholesterol 25-hydroxylase. Black, red, and green arrows indicate possible regulatory relationship, bidirectional regulatory relationship, and reported regulatory relationship, respectively. was adapted from [] with permission.

Candidate Homo sapiens genes, from OCR of the figure and alias matching: DHCR24, LSS, NSDHL, MSMO1, CH25H, SCD, ADIPOQ, LPL, CD36, CIDEC
Candidate Mus musculus genes, from OCR of the figure and alias matching: Dhcr24, Lss, Nsdhl, Msmo1, Ch25h, Adipoq, Lpl, Cd36, Cidec
